Organism: Bartonella henselae (strain ATCC 49882 / DSM 28221 / CCUG 30454 / Houston 1) (Rochalimaea henselae)

Sub-pathway: L-threonine from L-aspartate
Step 4 of 5: Homoserine kinase, gene thrB (BH04420), UniProt Q6G4C4, EC 2.7.1.39
  L-homoserine + ATP = O-phospho-L-homoserine + ADP + H(+) [RHEA:13985]
  Evidence for the pathway: by sequence model

Pathway: L-threonine biosynthesis (amino-acid biosynthesis) in Bartonella henselae (strain ATCC 49882 / DSM 28221 / CCUG 30454 / Houston 1) (Rochalimaea henselae).
